One subsystem of Casini2022 - Methanothermobacter marburgensis Marburg (BioModels MODEL2211290003), a genome-scale metabolic model of Methanothermobacter marburgensis str. Marburg: 4 reactions and 3 genes.

reaction | equation | compartment | EC | gene rule | PMID
CoaB: Phosphopantothenate-cysteine ligase | (R)-4'-phosphopantothenate, D-4'-Phosphopantothenate + Cytidine triphosphate + L-Cysteine <=> (R)-4'-phosphopantothenoyl-L-cysteine, 4-P-N-pantothenoylcysteine + CMP, Cytidine-5'-monophosphate, Cytidylic acid, Cytidine monophosphate + 2 Intracellular proton, H+_c + Diphosphate | cytosol | 6.3.2.5 | ISG34_07890 | -
CoaC: Phosphopantothenoylcysteine decarboxylase | (R)-4'-phosphopantothenoyl-L-cysteine, 4-P-N-pantothenoylcysteine + Intracellular proton, H+_c <=> CO2 + Pantetheine 4'-phosphate, 4'-Phosphopantetheine | cytosol | 4.1.1.36 | ISG34_07890 | -
CoaD: Pantetheine-phosphate adenylyltransferase | ATP + Pantetheine 4'-phosphate, 4'-Phosphopantetheine => 3'-dephospho-CoA + Diphosphate | cytosol | 2.7.7.3 | ISG34_02310 | -
CoaE: Dephospho-CoA kinase | ATP + 3'-dephospho-CoA => ADP + Coenzyme A, CoA-SH + Intracellular proton, H+_c | cytosol | 2.7.1.24 | ISG34_04115 | -

Subsystem: CoA Biosynthesis